MNXR104489: Sphingomyelin intracellular transport

Reaction: Sphingomyelin betaine [side 1] = Sphingomyelin betaine [side 2]
Mass and charge balanced. Transport between compartments.
Compounds:
- Sphingomyelin betaine (MNXM162558; biggM:sphmyln_cho)

The same reaction in each source database:
- BiGG SPHMYLNtg_cho (Sphingomyelin intracellular transport): Sphingomyelin betaine [Golgi] = Sphingomyelin betaine [cytosol]
- BiGG SPHMYLNtl_cho (Sphingomyelin intracellular transport): Sphingomyelin betaine [lysosome] = Sphingomyelin betaine [cytosol]
